L-leucine biosynthesis in Haemophilus influenzae (strain 86-028NP)

Class: Amino-acid biosynthesis

Sub-pathway: L-leucine from 3-methyl-2-oxobutanoate
Step 1 of 4: 2-isopropylmalate synthase, gene leuA (NTHI1160), UniProt Q4QLS4, EC 2.3.3.13
  3-methyl-2-oxobutanoate + acetyl-CoA + H2O = (2S)-2-isopropylmalate + CoA + H(+) [RHEA:21524]
  Cofactors: Mn(2+)
  Location: Cytoplasm
  Evidence for the pathway: by sequence model
Step 2 of 4: 3-isopropylmalate dehydratase large subunit, gene leuC (NTHI1162), UniProt Q4QLS2, EC 4.2.1.33
  (2R,3S)-3-isopropylmalate = (2S)-2-isopropylmalate [RHEA:32287]
  Cofactors: [4Fe-4S] cluster
  Function: Catalyzes the isomerization between 2-isopropylmalate and 3-isopropylmalate, via the formation of 2-isopropylmaleate.
  Evidence for the pathway: by sequence model
Step 2 of 4: 3-isopropylmalate dehydratase small subunit, gene leuD (NTHI1163), UniProt Q4QLS1, EC 4.2.1.33
  (2R,3S)-3-isopropylmalate = (2S)-2-isopropylmalate [RHEA:32287]
  Evidence for the pathway: by sequence model
Step 3 of 4: 3-isopropylmalate dehydrogenase, gene leuB (NTHI1161), UniProt Q4QLS3, EC 1.1.1.85
  (2R,3S)-3-isopropylmalate + NAD(+) = 4-methyl-2-oxopentanoate + CO2 + NADH [RHEA:32271]
  Cofactors: Mg(2+), Mn(2+)
  Location: Cytoplasm
  Function: Catalyzes the oxidation of 3-carboxy-2-hydroxy-4-methylpentanoate (3-isopropylmalate) to 3-carboxy-4-methyl-2-oxopentanoate. The product decarboxylates to 4-methyl-2 oxopentanoate.
  Evidence for the pathway: by sequence model
